Organism: Homo sapiens
Specific function: Plays a role in transcriptional regulation as a repressor that inhibits monoamine oxidase A (MAOA) activity and gene expression by binding to the promoter. Plays an important oncogenic role in mediating the full transforming effect of MYC in medulloblastoma cells. Involved in apoptotic signaling pathways; May act downstream of P38-kinase and BCL-2, but upstream of CASP3/caspase-3 as well as CCND1/cyclin D1 and E2F1.
Domains: zf-4CXXC_R1 (PF10497)

Associated metabolites:
Cyclin D1

Gene Ontology:
Biological process: regulation of transcription, DNA-dependent; positive regulation of cell proliferation
Cellular component: cytosol; nucleus; nucleolus; nucleoplasm; fibrillar center

References:
PMID 14702039, PMID 15489334, PMID 18669648, PMID 19690332, PMID 17081983, PMID 17974005, PMID 18220336, PMID 12690205, PMID 12853948, PMID 20068231, PMID 23186163, PMID 28112733, PMID 21406692, PMID 15994933, PMID 15654081, PMID 16735438, PMID 16728402, PMID 16829576, PMID 25082813, PMID 29997176, PMID 29961568

Protein: Cell division cycle-associated 7-like protein (gene CDCA7L, UniProt Q96GN5, HMDBP12791); also called Protein JPO2, Transcription factor RAM2